A compound

## Properties
- Formula: C16H14Cl2O4
- Exact mass: 340.0269
- Mol weight: 341.186

This compound is Diclofop methyl.
KEGG compound C11021

## Cross-references
- CAS: 51338-27-3
- PubChem: 13204
- ChEBI: 4510
- NIKKAJI: J11.840K
